Automatic matches of the figure's words to Homo sapiens gene names (unchecked): ATM, ATR, FAS, BID, BAX, E2F1, MYC, CASP9, CASP3, SIVA1, PIGS, MDM2, PERP, AIFM2, TSC2, PTEN, SIAH1, IGFBP3, COP1

Paper: PMC6613612
Pathway figure: Differentially expressed genes in p53 signaling pathway
